glutarate(in) + (R)-carnitine(out) = glutarate(out) + (R)-carnitine(in)
Rhea reaction RHEA:72515

Participants:
- glutarate [glutarate(2−)] (inside): CHEBI:30921; formula C5H6O4, charge -2; SMILES O=C([O-])CCCC(=O)[O-]
- (R)-carnitine (outside): CHEBI:16347; formula C7H15NO3, charge 0; SMILES C[N+](C)(C)C[C@H](O)CC(=O)[O-]
- glutarate [glutarate(2−)] (outside): CHEBI:30921; formula C5H6O4, charge -2; SMILES O=C([O-])CCCC(=O)[O-]
- (R)-carnitine (inside): CHEBI:16347; formula C7H15NO3, charge 0; SMILES C[N+](C)(C)C[C@H](O)CC(=O)[O-]
Reaction SMILES (left to right): O=C([O-])CCCC(=O)[O-].C[N+](C)(C)C[C@H](O)CC(=O)[O-]>>O=C([O-])CCCC(=O)[O-].C[N+](C)(C)C[C@H](O)CC(=O)[O-]
Status: approved, transport across a membrane, chemically balanced.

Enzymes curated in Swiss-Prot (7 proteins, 7 organisms):
- Homo sapiens (Human): SLC22A8, Organic anion transporter 3 (Q8TCC7; by similarity)
- Macaca fascicularis (Crab-eating macaque) (Cynomolgus monkey): SLC22A8, Organic anion transporter 3 (Q4W8A2; by similarity)
- Mus musculus (Mouse): Slc22a8, Organic anion transporter 3 (O88909; curator inference; PMID:15100168)
- Oryctolagus cuniculus (Rabbit): SLC22A8, Organic anion transporter 3 (Q8HY24; by similarity)
- Pongo abelii (Sumatran orangutan) (Pongo pygmaeus abelii): SLC22A8, Organic anion transporter 3 (Q5R9C4; by similarity)
- Rattus norvegicus (Rat): Slc22a8, Organic anion transporter 3 (Q9R1U7; by similarity)
- Sus scrofa (Pig): SLC22A8, Organic anion transporter 3 (Q70BM6; by similarity)

Literature: PMID:15100168
